Candidate Homo sapiens genes, from OCR of the figure and alias matching: PIK3CG, PLCG2, PLCD4, BRD2, TBK1, PRKCA, PLCD1, PIK3CB, PIK3CD, PIK3R3, PIK3CA, PLCB1, SLC9A3, PLCD3, PLCZ1, PLCG1, PIK3R4, PIK3R6, PLCB4, PIK3R5, PLCB3, PLCE1, PLCB2

Caption: Hypothetical gastrin-cholecystokinin B receptor (CCKBR) signal transduction pathway. Gastrin signaling through CCKBR causes PI 3-kinase activation and the production of phosphatidylinositol 3,4,5-trisphosphate (PIP3), which in turn increases the binding of PLC to the plasma membrane. PLC then activates PKCα through both diacylglycerol (DAG) and calcium, and PKCα, but not Akt, causes the phosphorylation of Na+,K+-ATPase, sodium hydrogen exchanger type 3 (NHE3), and S6. Phosphorylation of Na+,K+-ATPase and NHE3 increases their internalization and decreases renal sodium transport.
Paper: Gastrin decreases Na+,K+-ATPase activity via a PI 3-kinase- and PKC-dependent pathway in human renal proximal tubule cells. Tianbing Liu, et al. Am J Physiol Endocrinol Metab. 2016 Apr 1;310(7):E565-E571. PMC4824137, Fig. 7
Pathway figure: Hypothetical gastrin-cholecystokinin B receptor (CCKBR) signal transduction pathway
